MNXR169449: reaction in the MetaNetX namespace

Reaction: reduced [NADPH--hemoprotein reductase] + (5Z,8Z,11Z)-eicosatrienoate + O2 = oxidized [NADPH--hemoprotein reductase] + 20-hydroxy-(5Z,8Z,11Z)-eicosatrienoate + H2O
Not balanced or not checked.
Compounds:
- reduced [NADPH--hemoprotein reductase] (MNXM1090405; rheaG:11964)
- (5Z,8Z,11Z)-eicosatrienoate (MNXM735122; chebi:78043), C20H33O2, charge -1, SMILES CCCCCCCC/C=C\C/C=C\C/C=C\CCCC(=O)[O-]
- O2 (MNXM735438; chebi:15379), O2, charge 0, SMILES O=O
- oxidized [NADPH--hemoprotein reductase] (MNXM1090406; rheaG:11965)
- 20-hydroxy-(5Z,8Z,11Z)-eicosatrienoate (MNXM163160; chebi:132026), C20H33O3, charge -1, SMILES O=C([O-])CCC/C=C\C/C=C\C/C=C\CCCCCCCCO
- H2O (WATER; mnx:WATER), H2O, charge 0, SMILES [H]O[H]

The same reaction in each source database:
- Rhea 50164: (5Z,8Z,11Z)-eicosatrienoate + reduced [NADPH--hemoprotein reductase] + O2 = 20-hydroxy-(5Z,8Z,11Z)-eicosatrienoate + oxidized [NADPH--hemoprotein reductase] + H2O + H(+)
